Ligand: CD80
Organism: Homo sapiens
Protein name: T-lymphocyte activation antigen CD80

Receptors in cell-cell communication lists:
- CD28 (T-cell-specific surface glycoprotein CD28): listed by CellChatDB (via LIANA), CellChatDB v2, CellPhoneDB v5, Cellinker (via LIANA), ConnectomeDB2025, ICELLNET (via LIANA), ICELLNET v2, LIANA consensus, LRdb, NicheNet v1, NicheNet v2, OmniPath ligrecextra, connectomeDB2020, iTALK; CD80 signalling; cell-cell contact; ligand-receptor; Checkpoint: B7; plasma membrane ligand; stimulation; checkpoint; PMID 23954143, 7545666, 17953528, 22437870, 2164219, 21982860, 7964482, 1847722, 21530327, 21487479, 15610849
- CTLA4 (Cytotoxic T-lymphocyte protein 4): listed by CellChatDB (via LIANA), CellChatDB v2, CellPhoneDB v5, Cellinker (via LIANA), ConnectomeDB2025, ICELLNET (via LIANA), ICELLNET v2, LIANA consensus, LRdb, NicheNet v1, NicheNet v2, OmniPath ligrecextra, connectomeDB2020, iTALK; CD80 signalling; cell-cell contact; ligand-receptor; Checkpoint: B7; plasma membrane ligand; stimulation; checkpoint; PMID 23954143, 10583602, 17953528, 22437870, 21982860, 20587542, 21530327, 7545666, 21422170, 11279502, 11279501, 31757674, 15610849, 17145710
- CD274 (Programmed cell death 1 ligand 1): listed by Baccin 2019 (via LIANA), CellChatDB (via LIANA), CellChatDB v2, Cellinker (via LIANA), ConnectomeDB2025, NicheNet v1, NicheNet v2, connectomeDB2020; CD80 signalling; cell-cell contact; plasma membrane ligand; inferred from the human pair; PMID 17629517, 18585785, 24819296, 37036990
- NGFR (Tumor necrosis factor receptor superfamily member 16): listed by CellPhoneDB v5, Cellinker (via LIANA), ICELLNET v2, NicheNet v1, NicheNet v2; ligand-receptor; predicted; PMID 35922511